Naphthalene degradation (KEGG pathway; reactions matched in BKMS-react)

- naphthalene 1,2-dioxygenase (EC 1.14.12.12); carbazole 1,9a-dioxygenase (EC 1.14.12.22); nitroarene dioxygenase (EC 1.14.12.23); 2,4-dinitrotoluene dioxygenase (EC 1.14.12.24): naphthalene + NADH + H+ + O2 = (1R,2S)-1,2-dihydronaphthalene-1,2-diol + NAD+
   note: natural substrates
   ids: KEGG R02968; MetaCyc NAPHTHALENE-12-DIOXYGENASE-RXN; BRENDA BR40445
-  (EC 1.2.1); succinate-semialdehyde dehydrogenase [NAD(P)+] (EC 1.2.1.16) [Saccharomyces cerevisiae S288C UGA2; Escherichia coli K-12 sad]; benzaldehyde dehydrogenase (NAD+) (EC 1.2.1.28) [Homo sapiens ALDH1A1, ALDH1B1, ALDH3A1, ALDH3B1; Mus musculus Aldh1a1, Aldh1b1, Aldh3a1, Aldh3b1; Bacillus subtilis subsp. subtilis str. 168 yfmT]; aldehyde dehydrogenase (NAD+) (EC 1.2.1.3) [Homo sapiens ALDH1A1, ALDH1B1, ALDH3A2, ALDH3B2, ALDH7A1, ALDH9A1, ALDH2; Mus musculus Aldh1a1, Aldh1a7, Aldh1b1, Aldh3a2, Aldh3b2, Aldh3b3, Aldh7a1, Aldh9a1, Aldh2; Saccharomyces cerevisiae S288C ALD2, ALD3, HFD1; Arabidopsis thaliana ALDH22A1, ALDH2B4, ALDH2B7, ALDH2C4, ALDH3F1, ALDH3H1, ALDH3I1, ALDH7B4; Bacillus subtilis subsp. subtilis str. 168 ywdH, aldX, dhaS, aldY]; salicylaldehyde dehydrogenase (EC 1.2.1.65): 2-naphthaldehyde + NAD+ + H2O = 2-naphthoate + NADH
   note: 2-naphthaldehyde dehydrogenase; natural substrates
   ids: KEGG R06928; SABIO-RK 6884; BRENDA BS231562
- no enzyme assigned: 2-Naphthaldehyde <=> 4-Formylsalicylic acid
   note: unclear reaction; natural substrates
   ids: KEGG R06929
- alcohol dehydrogenase (EC 1.1.1.1) [Homo sapiens ADH1A, ADH1B, ADH1C, ADH6, ADH7, ADH5; Mus musculus Adh1, Adh7, Adh5; Saccharomyces cerevisiae S288C ADH1, ADH2, ADH3, ADH4, ADH5, SFA1; Escherichia coli K-12 yiaY, adhE, adhP, eutG, frmA; Arabidopsis thaliana ADH1, At1g22430, At1g22440, At1g32780, At1g64710, At4g22110, At5g24760, At5g42250, ADH2]; aryl-alcohol dehydrogenase (EC 1.1.1.90) [Homo sapiens ADH1B, ADH1C]: 2-hydroxymethylnaphthalene + NAD+ = 2-formylnaphthalene + NADH
   note: natural substrates
   ids: KEGG R06927; BRENDA BS383019
- no enzyme assigned: Tetralin <=> 5,6,7,8-Tetrahydro-2-naphthoic acid
   note: unclear reaction; natural substrates
   ids: KEGG R06901
- no enzyme assigned: 2-Naphthoic acid + FADH2 + Oxygen <=> 1-Hydroxy-2-naphthoate + FAD + H2O
   note: 2-naphthoate oxygenase; natural substrates
   ids: KEGG R06902
- naphthalene 1,2-dioxygenase (EC 1.14.12.12): 1-Methylnaphthalene + Oxygen + NADH + H+ <=> cis-1,2-Dihydroxy-1,2-dihydro-8-methylnaphthalene + NAD+
   note: natural substrates
   ids: KEGG R06909
-  (EC 1.13): 1,2-Dihydroxy-8-methylnaphthalene + Oxygen <=> 2-Hydroxy-8-methylchromene-2-carboxylate
   note: 1,2-dihydroxy-8-methylnaphthalene dioxygenase; natural substrates
   ids: KEGG R06911
-  (EC 1.14.13): 1-Methylnaphthalene + Oxygen + NADH + H+ <=> 1-Hydroxymethylnaphthalene + NAD+ + H2O
   note: 1-methylnaphthalene hydroxylase; natural substrates
   ids: KEGG R06916
-  (EC 1.14.12): 1-Naphthoic acid + Oxygen + NADH + H+ <=> cis-1,2-Dihydroxy-1,2-dihydro-8-carboxynaphthalene + NAD+
   note: 1-naphthoic acid dioxygenase; natural substrates
   ids: KEGG R06919
-  (EC 1.13): 1,2-Dihydroxy-8-carboxynaphthalene + Oxygen <=> 2-Carboxy-2-hydroxy-8-carboxychromene
   note: 1,2-dihydroxy-8-carboxynaphthalene dioxygenase; natural substrates
   ids: KEGG R06921
-  (EC 1.2.3): 3-Formylsalicylic acid + Oxygen + H2O <=> 2-Hydroxyisophthalic acid + Hydrogen peroxide
   note: 3-formylsalicylate oxidase; natural substrates
   ids: KEGG R06924
-  (EC 1.14.13): 2-Methylnaphthalene + Oxygen + NADH + H+ <=> (2-Naphthyl)methanol + NAD+ + H2O
   note: 2-methylnaphthalene hydroxylase; natural substrates
   ids: KEGG R06926
- naphthalene 1,2-dioxygenase (EC 1.14.12.12): (2-Naphthyl)methanol + Oxygen + NADH + H+ <=> cis-1,2-Dihydroxy-1,2-dihydro-7-hydroxymethylnaphthalene + NAD+
   note: natural substrates
   ids: KEGG R06930
-  (EC 1.13): 1,2-Dihydroxy-7-hydroxymethylnaphthalene + Oxygen <=> 2-Hydroxy-7-hydroxymethylchromene-2-carboxylate
   note: 1,2-dihydroxy-7-hydroxymethylnaphthalene dioxygenase; natural substrates
   ids: KEGG R06932
- salicylate 1-monooxygenase (EC 1.14.13.1): 4-Hydroxymethylsalicylate + Oxygen + NADH + H+ <=> 4-Hydroxymethylcatechol + NAD+ + H2O + CO2
   note: natural substrates
   ids: KEGG R06936
- naphthalene 1,2-dioxygenase (EC 1.14.12.12): 2-Methylnaphthalene + Oxygen + NADH + H+ <=> cis-1,2-Dihydroxy-1,2-dihydro-7-methylnaphthalene + NAD+
   note: natural substrates
   ids: KEGG R06937
-  (EC 1.14.99): 1,6-Naphthalenedisulfonic acid + Oxygen <=> 1,2-Dihydroxynaphthalene-6-sulfonate + Sulfite
   note: incomplete reaction (unidentified donor); natural substrates
   ids: KEGG R07682
-  (EC 1.14.99): 2,6-Naphthalenedisulfonic acid + Oxygen <=> 1,2-Dihydroxynaphthalene-6-sulfonate + Sulfite
   note: incomplete reaction (unidentified donor); natural substrates
   ids: KEGG R07683
-  (EC 1.13.11): 1,2-Dihydroxynaphthalene-6-sulfonate + Oxygen <=> (Z)-4-(2-Hydroxy-5-sulfonatophenyl)-2-oxo-3-butenoate
   note: 1,2-dihydroxynaphthalene-6-sulfonate 1,8a-dioxygenase; natural substrates
   ids: KEGG R07684
- no enzyme assigned: 5-Sulfosalicylate + Oxygen <=> 2,5-Dihydroxybenzoate + Sulfate
   note: incomplete reaction (unidentified electron-donor); natural substrates
   ids: KEGG R07686
-  (EC 1.14.99): 1-Naphthalenesulfonic acid + Oxygen <=> Naphthalene-1,2-diol + Sulfite
   note: incomplete reaction (unidentified donor); natural substrates
   ids: KEGG R07698
-  (EC 1.14.99): 2-Naphthalenesulfonic acid + Oxygen <=> Naphthalene-1,2-diol + Sulfite
   note: incomplete reaction (unidentified donor); natural substrates
   ids: KEGG R07699
-  (EC 4.1.99): 2-Methylnaphthalene + Fumarate <=> 2-Naphtylmethylsuccinic acid
   note: naphthyl-2-methyl-succinate synthase; natural substrates
   ids: KEGG R06903
- cis-1,2-dihydro-1,2-dihydroxynaphthalene dehydrogenase (EC 1.3.1.29): (1R,2S)-1,2-dihydronaphthalene-1,2-diol + NAD+ = naphthalene-1,2-diol + NADH + H+
   note: natural substrates
   ids: KEGG R04115; MetaCyc 1.3.1.29-RXN; BRENDA BR36810
- no enzyme assigned: 5,6,7,8-Tetrahydro-2-naphthoic acid <=> Decahydro-2-naphthoic acid
   note: unclear reaction; natural substrates
   ids: KEGG R06899
- no enzyme assigned: 5,6,7,8-Tetrahydro-2-naphthoic acid <=> cis-2-Carboxycyclohexyl-acetic acid
   note: unclear reaction; natural substrates
   ids: KEGG R06900
- cis-1,2-dihydro-1,2-dihydroxynaphthalene dehydrogenase (EC 1.3.1.29): cis-1,2-Dihydroxy-1,2-dihydro-8-methylnaphthalene + NAD+ <=> 1,2-Dihydroxy-8-methylnaphthalene + NADH + H+
   note: natural substrates
   ids: KEGG R06910
-  (EC 5.3.99): 2-Hydroxy-8-methylchromene-2-carboxylate <=> 2-Hydroxy-3-methylbenzalpyruvate
   note: 2-hydroxy-8-methylchromene-2-carboxylate isomerase; natural substrates
   ids: KEGG R06912
- alcohol dehydrogenase (EC 1.1.1.1) [Homo sapiens ADH1A, ADH1B, ADH1C, ADH6, ADH7, ADH5; Mus musculus Adh1, Adh7, Adh5; Saccharomyces cerevisiae S288C ADH1, ADH2, ADH3, ADH4, ADH5, SFA1; Escherichia coli K-12 yiaY, adhE, adhP, eutG, frmA; Arabidopsis thaliana ADH1, At1g22430, At1g22440, At1g32780, At1g64710, At4g22110, At5g24760, At5g42250, ADH2]: 1-Hydroxymethylnaphthalene + NAD+ <=> 1-Naphthaldehyde + NADH + H+
   note: natural substrates
   ids: KEGG R06917
-  (EC 1.1): cis-1,2-Dihydroxy-1,2-dihydro-8-carboxynaphthalene <=> 1,2-Dihydroxy-8-carboxynaphthalene
   note: cis-1,2-dihydroxy-1,2-dihydro-8-carboxynaphthalene dehydrogenase; natural substrates
   ids: KEGG R06920
-  (EC 5.3.99): 2-Carboxy-2-hydroxy-8-carboxychromene <=> 2-Hydroxy-3-carboxybenzalpyruvate
   note: 2-carboxy-2-hydroxy-8-carboxychromene isomerase; natural substrates
   ids: KEGG R06922
-  (EC 4.1.1): 2-Hydroxyisophthalic acid <=> Salicylate + CO2
   note: 2-hydroxyisophthalate decarboxylase; natural substrates
   ids: KEGG R06925
- cis-1,2-dihydro-1,2-dihydroxynaphthalene dehydrogenase (EC 1.3.1.29): cis-1,2-Dihydroxy-1,2-dihydro-7-hydroxymethylnaphthalene + NAD+ <=> 1,2-Dihydroxy-7-hydroxymethylnaphthalene + NADH + H+
   note: natural substrates
   ids: KEGG R06931
-  (EC 5.3.99): 2-Hydroxy-7-hydroxymethylchromene-2-carboxylate <=> 2-Hydroxy-4-hydroxymethylbenzalpyruvate
   note: 2-hydroxy-7-hydroxymethylchromene-2-carboxylate isomerase; natural substrates
   ids: KEGG R06933
- no enzyme assigned: cis-1,2-Dihydroxy-1,2-dihydro-7-methylnaphthalene <=> 4-Methylsalicylate
   note: unclear reaction; natural substrates
   ids: KEGG R06938
- no enzyme assigned: (Z)-4-(2-Hydroxy-5-sulfonatophenyl)-2-oxo-3-butenoate + 2 H2O <=> 5-Sulfosalicylate + Pyruvate
   note: multi-step reaction (possibly similar to R05136+R02941)   incomplete reaction (unidentified acceptor); natural substrates, multi-step reaction
   ids: KEGG R07685
- 1,2-dihydroxynaphthalene dioxygenase (EC 1.13.11.56): naphthalene-1,2-diol + O2 = 2-hydroxy-2H-chromene-2-carboxylate
   note: multi-step reaction; natural substrates, multi-step reaction
   ids: KEGG R04117; MetaCyc RXN-8612; SABIO-RK 3841; BRENDA BR49141
-  (EC 2.8.3): 2-Naphtylmethylsuccinic acid + Succinyl-CoA <=> Naphthyl-2-methyl-succinyl-CoA + Succinate
   note: succinyl-CoA:naphthyl-2-methyl-succinyl-CoA transferase; natural substrates
   ids: KEGG R06904
-  (EC 4.2.1): 2-Hydroxy-3-methylbenzalpyruvate + H2O <=> 3-Methylsalicylaldehyde + Pyruvate
   note: 2-hydroxy-3-methylbenzalpyruvate hydratase-aldolase; natural substrates
   ids: KEGG R06913
-  (EC 1.2.1); aldehyde dehydrogenase (NAD+) (EC 1.2.1.3) [Homo sapiens ALDH1A1, ALDH1B1, ALDH3A2, ALDH3B2, ALDH7A1, ALDH9A1, ALDH2; Mus musculus Aldh1a1, Aldh1a7, Aldh1b1, Aldh3a2, Aldh3b2, Aldh3b3, Aldh7a1, Aldh9a1, Aldh2; Saccharomyces cerevisiae S288C ALD2, ALD3, HFD1; Arabidopsis thaliana ALDH22A1, ALDH2B4, ALDH2B7, ALDH2C4, ALDH3F1, ALDH3H1, ALDH3I1, ALDH7B4; Bacillus subtilis subsp. subtilis str. 168 ywdH, aldX, dhaS, aldY]; phenylacetaldehyde dehydrogenase (EC 1.2.1.39) [Escherichia coli K-12 feaB]; salicylaldehyde dehydrogenase (EC 1.2.1.65): 1-naphthaldehyde + NAD+ + H2O = 1-naphthoic acid + NADH
   note: 1-naphthaldehyde dehydrogenase; natural substrates
   ids: KEGG R06918; BRENDA BS387018
-  (EC 4.2.1): 2-Hydroxy-3-carboxybenzalpyruvate + H2O <=> 3-Formylsalicylic acid + Pyruvate
   note: 2-hydroxy-3-carboxy-benzalpyruvate hydratase-aldolase; natural substrates
   ids: KEGG R06923
- salicylate 1-monooxygenase (EC 1.14.13.1): salicylate + NADH + H+ + O2 = catechol + NAD+ + H2O + CO2
   note: natural substrates
   ids: KEGG R00818; MetaCyc SALICYLATE-1-MONOOXYGENASE-RXN; BRENDA BR36758
- salicylate 5-hydroxylase (EC 1.14.13.172): salicylate + NADH + H+ + O2 = 2,5-dihydroxybenzoate + NAD+ + H2O
   note: NADPH (see R07710); natural substrates
   ids: KEGG R07709; MetaCyc RXN-10446; BRENDA BR50516
- salicylate 5-hydroxylase (EC 1.14.13.172): salicylate + NADPH + H+ + O2 = 2,5-dihydroxybenzoate + NADP+ + H2O
   note: NADH (see R07709); natural substrates
   ids: KEGG R07710; BRENDA BS422071
-  (EC 4.2.1): 2-Hydroxy-4-hydroxymethylbenzalpyruvate + H2O <=> 4-Hydroxymethylsalicylaldehyde + Pyruvate
   note: 2-hydroxy-4-hydroxymethylbenzalpyruvate hydratase-aldolase; natural substrates
   ids: KEGG R06934
- salicylate 1-monooxygenase (EC 1.14.13.1): 4-methylsalicylate + NADH + O2 = 1,2-dihydroxy-4-methylbenzene + CO2 + NAD+ + H2O
   note: natural substrates
   ids: KEGG R06939; MetaCyc RXN-10078; BRENDA BS375902
- 2-hydroxychromene-2-carboxylate isomerase (EC 5.99.1.4); glutathione transferase (EC 2.5.1.18) [Homo sapiens GSTT2, GSTA1, GSTA2, GSTA3, GSTA4, GSTA5, GSTK1, GSTM1, GSTM2, GSTM3, GSTM4, GSTM5; Mus musculus Gsta1, Gsta2, Gsta3, Gsta4, Gstk1, Gstm1, Gstm2, Gstm3, Gstm4, Gstm5, Gstm6, Gstm7; Saccharomyces cerevisiae S288C GRX1, GRX2, GTT1, GTT2, GTO1, ECM4, GTO3; Escherichia coli K-12 gstA, gstB, yfcF; Arabidopsis thaliana DHAR1, DHAR2, DHAR3, DHAR4, P42769, GSTF2, GSTF3, GSTF4, GSTF5, GSTF6, GSTF7, GSTF8]: 2-hydroxy-2H-chromene-2-carboxylate = (3E)-4-(2-hydroxyphenyl)-2-oxobut-3-enoate
   note: natural substrates
   ids: KEGG R05137; MetaCyc RXNN-386; BRENDA BR49209
-  (EC 1.3.99): Naphthyl-2-methyl-succinyl-CoA <=> Naphthyl-2-methylene-succinyl-CoA + 2 H+
   note: naphthyl-2-methyl-succinyl-CoA dehydrogenase; natural substrates
   ids: KEGG R06905
-  (EC 1.2.1): 3-Methylsalicylaldehyde + NAD+ + H2O <=> 3-Methylsalicylate + NADH + H+
   note: 3-methylsalicylaldehyde dehydrogenase; natural substrates
   ids: KEGG R06914
-  (EC 1.2.1): 4-Hydroxymethylsalicylaldehyde + NAD+ + H2O <=> 4-Hydroxymethylsalicylate + NADH + H+
   note: 4-hydroxymethylsalicyaldehyde dehydrogenase; natural substrates
   ids: KEGG R06935
- trans-o-hydroxybenzylidenepyruvate hydratase-aldolase (EC 4.1.2.45): (3E)-4-(2-hydroxyphenyl)-2-oxobut-3-enoate + H2O = salicylaldehyde + pyruvate
   note: natural substrates
   ids: KEGG R05136; MetaCyc RXN-8615; BRENDA BR49207
-  (EC 4.2.1): Naphthyl-2-methylene-succinyl-CoA + H2O <=> Naphthyl-2-hydroxymethyl-succinyl CoA
   note: hydratase; natural substrates
   ids: KEGG R06906
- salicylate 1-monooxygenase (EC 1.14.13.1): 3-methylsalicylate + NADH + O2 = 1,2-dihydroxy-3-methylbenzene + CO2 + NAD+ + H2O
   note: natural substrates
   ids: KEGG R06915; BRENDA BS375824
-  (EC 1.2.1); succinate-semialdehyde dehydrogenase (NAD+) (EC 1.2.1.24) [Homo sapiens ALDH2, ALDH5A1; Mus musculus Aldh2, Aldh5a1; Escherichia coli K-12 puuC; Arabidopsis thaliana ALDH5F1]; benzaldehyde dehydrogenase (NAD+) (EC 1.2.1.28) [Homo sapiens ALDH1A1, ALDH1B1, ALDH3A1, ALDH3B1; Mus musculus Aldh1a1, Aldh1b1, Aldh3a1, Aldh3b1; Bacillus subtilis subsp. subtilis str. 168 yfmT]; aldehyde dehydrogenase (NAD+) (EC 1.2.1.3) [Homo sapiens ALDH1A1, ALDH1B1, ALDH3A2, ALDH3B2, ALDH7A1, ALDH9A1, ALDH2; Mus musculus Aldh1a1, Aldh1a7, Aldh1b1, Aldh3a2, Aldh3b2, Aldh3b3, Aldh7a1, Aldh9a1, Aldh2; Saccharomyces cerevisiae S288C ALD2, ALD3, HFD1; Arabidopsis thaliana ALDH22A1, ALDH2B4, ALDH2B7, ALDH2C4, ALDH3F1, ALDH3H1, ALDH3I1, ALDH7B4; Bacillus subtilis subsp. subtilis str. 168 ywdH, aldX, dhaS, aldY]; 4-hydroxybenzaldehyde dehydrogenase (NAD+) (EC 1.2.1.64) [Saccharomyces cerevisiae S288C HFD1]; salicylaldehyde dehydrogenase (EC 1.2.1.65): salicylaldehyde + NAD+ + H2O = salicylate + NADH + 2 H+
   note: natural substrates
   ids: KEGG R02941; MetaCyc 1.2.1.65-RXN; SABIO-RK 6946; BRENDA BR29421
-  (EC 1.1): Naphthyl-2-hydroxymethyl-succinyl CoA <=> Naphthyl-2-oxomethyl-succinyl-CoA + 2 H+
   note: dehydrogenase; natural substrates
   ids: KEGG R06907
-  (EC 2.3.1): Naphthyl-2-oxomethyl-succinyl-CoA + CoA <=> 2-Naphthoyl-CoA + Succinyl-CoA
   note: thiolase; natural substrates
   ids: KEGG R06908
-  (EC 2.8.3): 2-Naphthoyl-CoA + H2O <=> 2-Naphthoic acid + CoA
   note: 2-naphthoate CoA-transferase; natural substrates
   ids: KEGG R07881
- no enzyme assigned: 2-Naphthoic acid <=> 5,6,7,8-Tetrahydro-2-naphthoic acid
   note: unclear reaction; natural substrates
   ids: KEGG R06898
Gene names in square brackets are Swiss-Prot proteins with that EC number.